Regulon: CopR regulon
Species: Streptococcus sanguinis SK36
Database: RegPrecise 3
Biological process: Copper homeostasis
Effector: Copper ion, (Cu2+)
Regulator family: CopY
Regulator locus tag: SSA_0139
Regulog: CopR - Streptococcaceae
Regulator type: Transcription factor
Regulation mode: repressor
Size: 3 genes in 1 operons
Method: comparative genomics reconstruction; positions are relative to the first gene's start codon

Regulated operons:
- copR-copA-copZ. Sites: ACGATTACAAATGTAAACTA at -66 (score 5.9); TAGATTACAAATGTAAATGA at -37 (score 5.9). Genes: copR (SSA_0139): Copper transport transcriptional regulator CopR, CopY family; copA (SSA_0140): Copper-translocating P-type ATPase (EC 3.6.3.4); copZ (SSA_0141): Copper chaperone.
